EC 1.14.14.176, taxadiene 5alpha-hydroxylase (SABIO-RK enzyme)
Class: Oxidoreductases > Acting on paired donors with incorporation of molecular oxygen > With reduced flavin or flavoprotein as one donor, and incorporation of one atom of oxygen

Reactions measured:
- O2 + Reduced acceptor + Taxa-4(5),11(12)-diene <-> H2O + Acceptor + Taxa-4(20),11(12)-dien-5alpha-ol
- H+ + NADPH + O2 + Taxa-4(20),11(12)-diene <-> H2O + NADP+ + Taxa-4(20),11(12)-dien-5alpha-ol
- H+ + NADPH + O2 + Taxa-4(5),11(12)-diene <-> H2O + NADP+ + Taxa-4(20),11(12)-dien-5alpha-ol
- Taxa-4(20),11(12)-diene + Taxadiene 5alpha-hydroxylase <-> Enzyme-ligand complex
- Taxa-4(5),11(12)-diene + Taxadiene 5alpha-hydroxylase <-> Enzyme-ligand complex